Dieldrin
Homo sapiens, Comparative Toxicogenomics Database, MeSH D004026

Dieldrin results in increased expression of mRNA:
- ARC, ATF3, ATP2B1-AS1, BTG2, CD69, CSRNP1, DDIT3, DNAJB1, DUSP1, DUSP2, EGR1, EGR2, FOS, FOSB, FOSL2, GALNT3, H2AC25, H2AC6, HSPA1B, HSPA6, ICOS, IER2, IER3, IL2, JUN, JUNB, JUND, KLF4, KLF6, LAX1, LDLR, LINC-PINT, MAP3K14, MCL1, MIR24-2, MIR3188, MYADM, NEAT1, NFKBIA, NFKBID, NFKBIZ, NPAS4, NR4A1, NR4A2, NR4A3, PHLDA1, PNRC1, PPP1R10, PPP1R15A, PTGER4, RGS2, RNVU1-20, SERPINE1, SGK1, SIK1, SMAP1, SNORA73B, TAGAP, TNF, TNFAIP3, TNFSF9, TSC22D3, VMP1, ZFP36, ZFP36L1, ZNF34, ZNF548 (PMID 31068361)
- ABCB1, ABCC2, ABCG2 (PMID 24464585)
- CYP26A1, RARB, RARG (PMID 15589975)
- ESR1 (PMID 11922773)

Dieldrin results in decreased expression of mRNA:
- ADAM15, ATP13A2, CBX6, DGAT2, EHBP1L1, ESYT1, LINC00528, NOTCH2, NOTCH3, PNPLA6, PRX, SBF1, TAP1, MT-TC, MT-TL1, MT-TM, MT-TT, MT-TY, TXNIP, GET1 (PMID 31068361)
- SLC10A1 (PMID 24464585)

Dieldrin results in increased activity of protein:
- AHR (PMID 14636698)
- ESR1 (PMID 15064155)
- NR1I2 (PMID 12417264)
- NR1I3 (PMID 28927721)
- RARG (PMID 30639747)

Dieldrin results in increased phosphorylation of protein:
- CREB1, MTOR (PMID 31068361)
- JUN (PMID 15888667)

Dieldrin results in increased expression of protein:
- CYP2B6, CYP3A4 (PMID 15548381)

Dieldrin binds to protein:
- ESR1 (PMID 14579009)
- GABRR1 (PMID 11879973)

Dieldrin results in decreased expression of protein:
- GJA1 (PMID 8820588)

Dieldrin results in decreased phosphorylation of protein:
- NFATC2 (PMID 31068361)

Dieldrin results in decreased activity of protein:
- SLC22A1 (PMID 24464585)

Dieldrin results in increased secretion of protein:
- VEGFA (PMID 18252963)

Interactions in context:
- [Dichlorodiphenyldichloroethane co-treated with Dichlorodiphenyl Dichloroethylene co-treated with 2,2-(2-chlorophenyl-4'-chlorophenyl)-1,1-dichloroethene co-treated with Aldrin co-treated with Dieldrin] results in increased expression of ACVR1C mRNA (PMID 19422813)
- [Dichlorodiphenyldichloroethane co-treated with Dichlorodiphenyl Dichloroethylene co-treated with 2,2-(2-chlorophenyl-4'-chlorophenyl)-1,1-dichloroethene co-treated with Aldrin co-treated with Dieldrin] results in increased expression of ACVRL1 mRNA (PMID 19422813)
- [Dichlorodiphenyldichloroethane co-treated with Dichlorodiphenyl Dichloroethylene co-treated with 2,2-(2-chlorophenyl-4'-chlorophenyl)-1,1-dichloroethene co-treated with Aldrin co-treated with Dieldrin] results in increased expression of ALK mRNA (PMID 19422813)
- [Hexachlorocyclohexane co-treated with Aldrin co-treated with Dieldrin co-treated with Endrin co-treated with Dichlorodiphenyl Dichloroethylene co-treated with Dichlorodiphenyldichloroethane co-treated with DDT co-treated with Simvastatin] results in decreased expression of ALK mRNA (PMID 28263720)
- Dieldrin inhibits the reaction [Dihydrotestosterone results in increased activity of AR protein] (PMID 26022396)
- Dieldrin inhibits the reaction [Dihydrotestosterone results in increased expression of AR mRNA] (PMID 21295777)
- Dieldrin inhibits the reaction [Metribolone results in increased activity of AR protein] (PMID 18324785)
- Dihydrotestosterone inhibits the reaction [Dieldrin results in increased activity of AR protein] (PMID 15064155)
- ARIH2 gene mutant form results in decreased susceptibility to Dieldrin (PMID 32421776)
- ATG10 gene mutant form results in increased susceptibility to Dieldrin (PMID 32421776)
- ATG101 gene mutant form results in increased susceptibility to Dieldrin (PMID 32421776)
- ATG4B gene mutant form results in increased susceptibility to Dieldrin (PMID 32421776)
- ATG9A gene mutant form results in increased susceptibility to Dieldrin (PMID 32421776)
- BCL2 protein inhibits the reaction [Dieldrin results in increased activity of CASP3 protein] (PMID 15033812, 15183012)
- BCL2 protein inhibits the reaction [Dieldrin results in increased activity of PRKCD protein] (PMID 15033812)
- BCL2 protein results in decreased susceptibility to Dieldrin (PMID 15183012)
- [Hexachlorocyclohexane co-treated with Aldrin co-treated with Dieldrin co-treated with Endrin co-treated with Dichlorodiphenyl Dichloroethylene co-treated with Dichlorodiphenyldichloroethane co-treated with DDT co-treated with Simvastatin] results in decreased expression of BHLHA15 mRNA (PMID 28263720)
- BIRC6 gene mutant form results in increased susceptibility to Dieldrin (PMID 32421776)
- CBL gene mutant form results in decreased susceptibility to Dieldrin (PMID 32421776)
- CSNK2A1 gene mutant form results in decreased susceptibility to Dieldrin (PMID 32421776)
- AGN 193109 inhibits the reaction [Dieldrin results in increased expression of CYP26A1 mRNA] (PMID 15589975)
- [DDT co-treated with Dieldrin] results in increased expression of CYP3A4 mRNA (PMID 25028461)
- Dieldrin promotes the reaction [NR1I2 protein results in increased expression of CYP3A4 mRNA] (PMID 12417264)
- DEPDC5 gene mutant form results in increased susceptibility to Dieldrin (PMID 32421776)
- EIF2AK4 gene mutant form results in increased susceptibility to Dieldrin (PMID 32421776)
- [Hexachlorocyclohexane co-treated with Aldrin co-treated with Dieldrin co-treated with Endrin co-treated with Dichlorodiphenyl Dichloroethylene co-treated with Dichlorodiphenyldichloroethane co-treated with DDT co-treated with Simvastatin] results in increased expression of EPHA3 mRNA (PMID 28263720)
- [Hexachlorocyclohexane co-treated with Aldrin co-treated with Dieldrin co-treated with Endrin co-treated with Dichlorodiphenyl Dichloroethylene co-treated with Dichlorodiphenyldichloroethane co-treated with DDT co-treated with Simvastatin] results in increased expression of EPHA8 mRNA (PMID 28263720)
- [Dichlorodiphenyldichloroethane co-treated with Dichlorodiphenyl Dichloroethylene co-treated with 2,2-(2-chlorophenyl-4'-chlorophenyl)-1,1-dichloroethene co-treated with Aldrin co-treated with Dieldrin] results in increased expression of ERBB3 mRNA (PMID 19422813)
- [DDT analog co-treated with Hexachlorocyclohexane analog co-treated with Chlorobenzenes co-treated with Mirex co-treated with Polychlorinated Biphenyls co-treated with Chlordan co-treated with Toxaphene co-treated with Aldrin co-treated with Dieldrin] results in increased expression of ESR1 mRNA (PMID 21295777)
- Dieldrin binds to and results in increased activity of ESR1 protein (PMID 10774817, 16626760)
- [Dieldrin co-treated with alachlor] inhibits the reaction [Estradiol binds to ESR1 protein] (PMID 9168004)
- [Dieldrin co-treated with Chlordan] inhibits the reaction [Estradiol binds to ESR1 protein] (PMID 9168004)
- Dieldrin inhibits the reaction [Estradiol binds to ESR1 protein] (PMID 14579009)
- Dieldrin inhibits the reaction [Estradiol results in decreased expression of ESR1 mRNA] (PMID 15261991)
- [o,p'-DDT co-treated with Methoxychlor co-treated with Dieldrin] results in increased expression of ESR1 mRNA (PMID 11922773)
- [Toxaphene co-treated with Dieldrin co-treated with Chlordan] inhibits the reaction [Estradiol binds to ESR1 protein] (PMID 9168004)
- Dieldrin binds to and results in decreased activity of ESR2 protein (PMID 16626760)
- Dieldrin promotes the reaction [Estradiol results in increased expression of ESR2 mRNA] (PMID 15261991)
- FBXW11 gene mutant form results in increased susceptibility to Dieldrin (PMID 32421776)
- 1,3-dihydro-1-(1-((4-(6-phenyl-1H-imidazo(4,5-g)quinoxalin-7-yl)phenyl)methyl)-4-piperidinyl)-2H-benzimidazol-2-one inhibits the reaction [Dieldrin results in increased expression of FOS mRNA] (PMID 31068361)
- 2-(2-amino-3-methoxyphenyl)-4H-1-benzopyran-4-one inhibits the reaction [Dieldrin results in increased expression of FOS mRNA] (PMID 31068361)
- BX795 promotes the reaction [Dieldrin results in increased expression of FOS mRNA] (PMID 31068361)
- N-(2-(4-bromocinnamylamino)ethyl)-5-isoquinolinesulfonamide inhibits the reaction [Dieldrin results in increased expression of FOS mRNA] (PMID 31068361)
- N-alpha-benzoyl-N5-(2-chloro-1-iminoethyl)-L-ornithine amide inhibits the reaction [Dieldrin results in increased expression of FOS mRNA] (PMID 31068361)
- U 0126 inhibits the reaction [Dieldrin results in increased expression of FOS mRNA] (PMID 31068361)
- Wortmannin inhibits the reaction [Dieldrin results in increased expression of FOS mRNA] (PMID 31068361)
- Dieldrin inhibits the reaction [1-(4-ethynylphenyl)-4-propyl-2,6,7-trioxabicyclo(2.2.2)octane binds to [GABRA1 protein binds to GABRB2 protein binds to GABRG2 protein]] (PMID 14637376)
- Dieldrin inhibits the reaction [tert-butylbicyclophosphorothionate binds to [GABRA1 protein binds to GABRB2 protein binds to GABRG2 protein]] (PMID 14637376)
- Dieldrin inhibits the reaction [1-(4-ethynylphenyl)-4-propyl-2,6,7-trioxabicyclo(2.2.2)octane binds to [GABRA2 protein binds to GABRB2 protein binds to GABRG2 protein]] (PMID 14637376)
- [Hexachlorocyclohexane co-treated with Aldrin co-treated with Dieldrin co-treated with Endrin co-treated with Dichlorodiphenyl Dichloroethylene co-treated with Dichlorodiphenyldichloroethane co-treated with DDT co-treated with Simvastatin] results in decreased expression of GFRA1 mRNA (PMID 28263720)
- [Dieldrin co-treated with 2,4,5,2',4',5'-hexabromobiphenyl] results in decreased expression of GJA1 protein (PMID 8820588)
- [Dieldrin co-treated with 2,4,5,2',4',5'-hexachlorobiphenyl] results in decreased expression of GJA1 protein (PMID 8820588)
- Acetylcysteine inhibits the reaction [Dieldrin inhibits the reaction [Poly I-C results in increased expression of IFIT2 mRNA]] (PMID 34051100)
- Dieldrin inhibits the reaction [Poly I-C results in increased expression of IFIT2 mRNA] (PMID 34051100)
- JUN gene mutant form results in decreased susceptibility to Dieldrin (PMID 32421776)
- [Dichlorodiphenyldichloroethane co-treated with Dichlorodiphenyl Dichloroethylene co-treated with 2,2-(2-chlorophenyl-4'-chlorophenyl)-1,1-dichloroethene co-treated with Aldrin co-treated with Dieldrin] results in increased expression of KIT mRNA (PMID 19422813)
- [Hexachlorocyclohexane co-treated with Aldrin co-treated with Dieldrin co-treated with Endrin co-treated with Dichlorodiphenyl Dichloroethylene co-treated with Dichlorodiphenyldichloroethane co-treated with DDT co-treated with Simvastatin] results in increased expression of KIT mRNA (PMID 28263720)
- KLHL42 gene mutant form results in decreased susceptibility to Dieldrin (PMID 32421776)
- [Hexachlorocyclohexane co-treated with Aldrin co-treated with Dieldrin co-treated with Endrin co-treated with Dichlorodiphenyl Dichloroethylene co-treated with Dichlorodiphenyldichloroethane co-treated with DDT co-treated with Simvastatin] results in decreased expression of LRRC2 mRNA (PMID 28263720)
- Dieldrin promotes the reaction [[4-(5-benzo(1,3)dioxol-5-yl-4-pyridin-2-yl-1H-imidazol-2-yl)benzamide co-treated with LDN 193189] results in increased expression of MAP2 mRNA] (PMID 32949729)
- Dieldrin results in increased phosphorylation of and results in increased activity of MAP2K1 protein (PMID 15888667)
- Dieldrin results in increased phosphorylation of and results in increased activity of MAP2K2 protein (PMID 15888667)
- calphostin C inhibits the reaction [Dieldrin results in increased phosphorylation of MAPK1 protein] (PMID 15888667)
- Dieldrin results in increased phosphorylation of and results in increased activity of MAPK1 protein (PMID 15888667)
- geldanamycin inhibits the reaction [Dieldrin results in increased phosphorylation of MAPK1 protein] (PMID 15888667)
- U 0126 inhibits the reaction [Dieldrin results in increased phosphorylation of MAPK1 protein] (PMID 15888667)
- calphostin C inhibits the reaction [Dieldrin results in increased phosphorylation of MAPK3 protein] (PMID 15888667)
- Dieldrin results in increased phosphorylation of and results in increased activity of MAPK3 protein (PMID 15888667)
- geldanamycin inhibits the reaction [Dieldrin results in increased phosphorylation of MAPK3 protein] (PMID 15888667)
- U 0126 inhibits the reaction [Dieldrin results in increased phosphorylation of MAPK3 protein] (PMID 15888667)
- MCOLN2 gene SNP affects the susceptibility to Dieldrin (PMID 25622337)
- [Hexachlorocyclohexane co-treated with Aldrin co-treated with Dieldrin co-treated with Endrin co-treated with Dichlorodiphenyl Dichloroethylene co-treated with Dichlorodiphenyldichloroethane co-treated with DDT co-treated with Simvastatin] results in decreased expression of MERTK mRNA (PMID 28263720)
- Acetylcysteine inhibits the reaction [Dieldrin inhibits the reaction [Poly I-C results in increased expression of MX1 mRNA]] (PMID 34051100)
- Dieldrin inhibits the reaction [Poly I-C results in increased expression of MX1 mRNA] (PMID 34051100)
- Dieldrin inhibits the reaction [[4-(5-benzo(1,3)dioxol-5-yl-4-pyridin-2-yl-1H-imidazol-2-yl)benzamide co-treated with LDN 193189] results in decreased expression of NANOG mRNA] (PMID 32949729)
- NPRL2 gene mutant form results in increased susceptibility to Dieldrin (PMID 32421776)
- NPRL3 gene mutant form results in increased susceptibility to Dieldrin (PMID 32421776)
- [DDT co-treated with Dieldrin] results in increased activity of NR1I2 protein (PMID 25028461)
- Dieldrin binds to and results in increased activity of NR1I2 protein (PMID 16054614, 21115097)
- [Hexachlorocyclohexane co-treated with Aldrin co-treated with Dieldrin co-treated with Endrin co-treated with Dichlorodiphenyl Dichloroethylene co-treated with Dichlorodiphenyldichloroethane co-treated with DDT co-treated with Simvastatin] results in increased expression of NTRK1 mRNA (PMID 28263720)
- [Hexachlorocyclohexane co-treated with Aldrin co-treated with Dieldrin co-treated with Endrin co-treated with Dichlorodiphenyl Dichloroethylene co-treated with Dichlorodiphenyldichloroethane co-treated with DDT co-treated with Simvastatin] results in increased expression of NTRK2 mRNA (PMID 28263720)
- Dieldrin inhibits the reaction [[4-(5-benzo(1,3)dioxol-5-yl-4-pyridin-2-yl-1H-imidazol-2-yl)benzamide co-treated with LDN 193189] results in increased expression of OTX2 mRNA] (PMID 32949729)
- PARK2 gene mutant form results in increased susceptibility to Dieldrin (PMID 32421776)
- Dieldrin inhibits the reaction [[4-(5-benzo(1,3)dioxol-5-yl-4-pyridin-2-yl-1H-imidazol-2-yl)benzamide co-treated with LDN 193189] results in increased expression of PAX6 mRNA] (PMID 32949729)
- [Dichlorodiphenyldichloroethane co-treated with Dichlorodiphenyl Dichloroethylene co-treated with 2,2-(2-chlorophenyl-4'-chlorophenyl)-1,1-dichloroethene co-treated with Aldrin co-treated with Dieldrin] results in increased expression of PDGFRA mRNA (PMID 19422813)
- [Dichlorodiphenyldichloroethane co-treated with Dichlorodiphenyl Dichloroethylene co-treated with 2,2-(2-chlorophenyl-4'-chlorophenyl)-1,1-dichloroethene co-treated with Aldrin co-treated with Dieldrin] results in increased expression of PDGFRB mRNA (PMID 19422813)
- [Hexachlorocyclohexane co-treated with Aldrin co-treated with Dieldrin co-treated with Endrin co-treated with Dichlorodiphenyl Dichloroethylene co-treated with Dichlorodiphenyldichloroethane co-treated with DDT co-treated with Simvastatin] results in increased expression of PDGFRB mRNA (PMID 28263720)
- Dieldrin inhibits the reaction [16 alpha-ethyl-21-hydroxy-19-nor-4-pregnene-3,20-dione results in increased activity of PGR protein] (PMID 26022396)
- [Hexachlorocyclohexane co-treated with Aldrin co-treated with Dieldrin co-treated with Endrin co-treated with Dichlorodiphenyl Dichloroethylene co-treated with Dichlorodiphenyldichloroethane co-treated with DDT co-treated with Simvastatin] results in decreased expression of PLXND1 mRNA (PMID 28263720)
- Dieldrin promotes the reaction [[4-(5-benzo(1,3)dioxol-5-yl-4-pyridin-2-yl-1H-imidazol-2-yl)benzamide co-treated with LDN 193189] results in decreased expression of POU5F1 mRNA] (PMID 32949729)
- PTEN gene mutant form results in increased susceptibility to Dieldrin (PMID 32421776)
- PXN gene mutant form results in increased susceptibility to Dieldrin (PMID 32421776)
- Dieldrin results in increased phosphorylation of and results in increased activity of RAF1 protein (PMID 15888667)
- [Hexachlorocyclohexane co-treated with Aldrin co-treated with Dieldrin co-treated with Endrin co-treated with Dichlorodiphenyl Dichloroethylene co-treated with Dichlorodiphenyldichloroethane co-treated with DDT co-treated with Simvastatin] results in decreased expression of RET mRNA (PMID 28263720)
- RNF7 gene mutant form results in decreased susceptibility to Dieldrin (PMID 32421776)
- SP1 gene mutant form results in decreased susceptibility to Dieldrin (PMID 32421776)
- STK11 gene mutant form results in decreased susceptibility to Dieldrin (PMID 32421776)
- 1,3-dihydro-1-(1-((4-(6-phenyl-1H-imidazo(4,5-g)quinoxalin-7-yl)phenyl)methyl)-4-piperidinyl)-2H-benzimidazol-2-one inhibits the reaction [Dieldrin results in increased expression of TNF mRNA] (PMID 31068361)
- N-(2-(4-bromocinnamylamino)ethyl)-5-isoquinolinesulfonamide inhibits the reaction [Dieldrin results in increased expression of TNF mRNA] (PMID 31068361)
- Tacrolimus inhibits the reaction [Dieldrin results in increased expression of TNF mRNA] (PMID 31068361)
- Wortmannin inhibits the reaction [Dieldrin results in increased expression of TNF mRNA] (PMID 31068361)
- TP53 gene mutant form results in decreased susceptibility to Dieldrin (PMID 32421776)
- TSC1 gene mutant form results in increased susceptibility to Dieldrin (PMID 32421776)
- TSC2 gene mutant form results in increased susceptibility to Dieldrin (PMID 32421776)
- UBA6 gene mutant form results in increased susceptibility to Dieldrin (PMID 32421776)
- UBE2K gene mutant form results in increased susceptibility to Dieldrin (PMID 32421776)
- UBE2N gene mutant form results in decreased susceptibility to Dieldrin (PMID 32421776)
- UBE2R2 gene mutant form results in decreased susceptibility to Dieldrin (PMID 32421776)
- USP28 gene mutant form results in decreased susceptibility to Dieldrin (PMID 32421776)
- 2-(2-amino-3-methoxyphenyl)-4H-1-benzopyran-4-one inhibits the reaction [Dieldrin results in increased secretion of VEGFA protein] (PMID 18252963)
- 2-(4-morpholinyl)-8-phenyl-4H-1-benzopyran-4-one inhibits the reaction [Dieldrin results in increased secretion of VEGFA protein] (PMID 18252963)
- Fulvestrant inhibits the reaction [Dieldrin results in increased secretion of VEGFA protein] (PMID 18252963)
- SB 203580 inhibits the reaction [Dieldrin results in increased secretion of VEGFA protein] (PMID 18252963)
- Wortmannin inhibits the reaction [Dieldrin results in increased secretion of VEGFA protein] (PMID 18252963)

Effects on cell and tissue processes:
- Dieldrin results in increased activation of protein kinase B activity, in Jurkat Cells (PMID 31068361)
- Dieldrin affects ATP metabolic process, in Induced Pluripotent Stem Cells (PMID 32949729)
- Dieldrin affects ATP metabolic process, in Neural Stem Cells (PMID 32949729)
- [Dieldrin affects ATP metabolic process] which results in decreased abundance of Adenosine Triphosphate, in Induced Pluripotent Stem Cells (PMID 32949729)
- [Dieldrin affects ATP metabolic process] which results in decreased abundance of Adenosine Triphosphate, in Neural Stem Cells (PMID 32949729)
- Dieldrin results in decreased cell population proliferation, in Neural Stem Cells, Cell Line (PMID 22634143)
- Dieldrin results in decreased cytoplasm protein quality control by the ubiquitin-proteasome system, in Cell Line, Tumor (PMID 23988235)
- Dieldrin results in increased developmental growth, in Musculoskeletal System (PMID 31708466)
- Dieldrin affects mRNA transcription, in Jurkat Cells (PMID 31068361)
- 2-(2-amino-3-methoxyphenyl)-4H-1-benzopyran-4-one inhibits the reaction [Dieldrin results in increased ncRNA transcription], in Jurkat Cells (PMID 31068361)
- BX795 inhibits the reaction [Dieldrin results in increased ncRNA transcription], in Jurkat Cells (PMID 31068361)
- Dieldrin results in increased ncRNA transcription, in Jurkat Cells (PMID 31068361)
- N-alpha-benzoyl-N5-(2-chloro-1-iminoethyl)-L-ornithine amide inhibits the reaction [Dieldrin results in increased ncRNA transcription], in Jurkat Cells (PMID 31068361)
- U 0126 inhibits the reaction [Dieldrin results in increased ncRNA transcription], in Jurkat Cells (PMID 31068361)
- Wortmannin inhibits the reaction [Dieldrin results in increased ncRNA transcription], in Jurkat Cells (PMID 31068361)
- Dieldrin results in increased negative regulation of cell population proliferation, in Induced Pluripotent Stem Cells (PMID 32949729)
- Dieldrin results in increased negative regulation of cell population proliferation, in Neural Stem Cells (PMID 32949729)
- Dieldrin results in increased negative regulation of DNA-binding transcription factor activity, in Osteoblasts, Cell Line, Tumor (PMID 26022396)
- [Dieldrin results in increased negative regulation of DNA-binding transcription factor activity] which results in decreased susceptibility to Dihydrotestosterone, in Osteoblasts, Cell Line, Tumor (PMID 26022396)
- Dieldrin results in increased positive regulation of cellular metabolic process, in Neural Stem Cells, Cell Line, Tumor, Mitochondria (PMID 28774849)
- Dieldrin inhibits the reaction [Potassium Chloride results in increased positive regulation of cytosolic calcium ion concentration], in Neural Stem Cells, Cell Line, Tumor (PMID 28774849)
- [Dieldrin results in increased activity of RARG protein] which results in increased positive regulation of DNA-templated transcription, in COS Cells (PMID 30639747)
- Dieldrin results in increased positive regulation of hydrolase activity, in Jurkat Cells (PMID 31068361)
- [Dieldrin results in increased positive regulation of hydrolase activity] which results in increased protein-arginine deiminase activity, in Jurkat Cells (PMID 31068361)
- Dieldrin results in increased positive regulation of intracellular estrogen receptor signaling pathway, in Osteoblasts, Cell Line, Tumor (PMID 26022396)
- Dieldrin results in increased positive regulation of protein localization to chromatin, in Jurkat Cells, Subcellular Fractions (PMID 31068361)
- [Dieldrin results in increased positive regulation of protein localization to chromatin] which affects the localization of PADI2 protein, in Jurkat Cells, Subcellular Fractions (PMID 31068361)
- Acetylcysteine inhibits the reaction [[Dieldrin results in increased positive regulation of reactive oxygen species biosynthetic process] which results in increased abundance of Reactive Oxygen Species], in Neurons, Cell Line, Tumor (PMID 34051100)
- [Dieldrin results in increased positive regulation of reactive oxygen species biosynthetic process] which results in increased abundance of Reactive Oxygen Species, in Neurons, Cell Line, Tumor (PMID 34051100)
- Dieldrin results in decreased progesterone receptor signaling pathway, in Osteoblasts, Cell Line, Tumor (PMID 26022396)
- [Dieldrin results in decreased progesterone receptor signaling pathway] which results in decreased susceptibility to 16 alpha-ethyl-21-hydroxy-19-nor-4-pregnene-3,20-dione, in Osteoblasts, Cell Line, Tumor (PMID 26022396)
- Dieldrin results in increased regulation of MAPK cascade, in Jurkat Cells (PMID 31068361)
